Type: protein
Organism: Homo sapiens

Targets:
- [this protein] down-regulates the activity of BCL2. PMID 19879762
- [this protein] up-regulates the activity of NOX1 by binding. PMID 20943948
- [this protein] up-regulates the activity of NOX3 by binding. PMID 20943948

Regulator: NOXA1
Identifier: Q86UR1
Protein name: NADPH oxidase activator 1